Membrane-bound lytic murein transglycosylase B (mltB, b2701, UniProt P41052); also called 35 kDa soluble lytic transglycosylase, Murein hydrolase B, Slt35

Organism: Escherichia coli K-12 MG1655
EC: 4.2.2.n1
Location: Cell outer membrane; Lipid-anchor; Periplasmic side
General function: Cell wall/membrane/envelope biogenesis
Specific function: Murein-degrading enzyme. Catalyzes the cleavage of the glycosidic bonds between N-acetylmuramic acid and N- acetylglucosamine residues in peptidoglycan. May play a role in recycling of muropeptides during cell elongation and/or cell division

Reactions
two linked disacharide tetrapeptide and tripeptide murein units (uncrosslinked, middle of chain) => N-Acetyl-D-glucosamine(anhydrous)N-Acetylmuramyl-tripeptide + N-Acetyl-D-glucosamine(anhydrous)N-Acetylmuramyl-tetrapeptide
two linked disacharide tripeptide murein units (uncrosslinked, middle of chain) => 2 N-Acetyl-D-glucosamine(anhydrous)N-Acetylmuramyl-tripeptide
two linked disacharide tetrapeptide murein units (uncrosslinked, middle of chain) => 2 N-Acetyl-D-glucosamine(anhydrous)N-Acetylmuramyl-tetrapeptide
three disacharide linked murein units (tetrapeptide crosslinked tetrapeptide (A2pm->D-ala), one uncrosslinked tetrapaptide) (middle of chain) => N-Acetyl-D-glucosamine(anhydrous)N-Acetylmuramyl-tetrapeptide + two disacharide linked murein units, tetrapeptide corsslinked tetrapeptide (A2pm->D-ala) (middle of chain)

Metabolites
N-Acetyl-D-glucosamine(anhydrous)N-Acetylmuramyl-tetrapeptide; N-Acetyl-D-glucosamine(anhydrous)N-Acetylmuramyl-tripeptide

References
PMID 9278503, PMID 7789526, PMID 7476170, PMID 16738553, PMID 10545329, PMID 10570954, PMID 10684641, PMID 9761817, PMID 3553176, PMID 9205837